Relations of Homo sapiens OR1K1 in Comparative Toxicogenomics Database, through Pathway Commons
Pathway Commons computed the links between genes from records about chemicals. Many just mean that two genes share a chemical or a treatment in the cited papers.

OR1K1 is affected by CGP 52608 [PMID 28238834]; Resveratrol [PMID 23557933]; valproic acid [PMID 29154799].
OR1K1 is in a complex with RORA.